# A2A receptor
Class: G protein-coupled receptor
Family: Adenosine receptors
Genes: human ADORA2A; mouse Adora2a; rat Adora2a

Ligands:
Endogenous: adenosine (agonist, non-selective; pKi 6.5; human; PMID 15822182, 7746802, 14662005)
Approved drug: adenosine (agonist, non-selective; pKi 6.8; rat; PMID 14662005)
Approved drug: regadenoson (agonist, selective; pKi 6.5; human; PMID 16518376)
Approved drug: caffeine (antagonist, non-selective; pKi 4.3-4.5; rat; PMID 1658821, 10838015)
Approved drug: caffeine (antagonist, non-selective; pKi 4.6-5.6; human; PMID 9920286, 14563788)
Approved drug: istradefylline (antagonist, selective; pKi 7.0-7.9; human; PMID 17300165, 21303899)
Approved drug: istradefylline (antagonist, selective; pKi 8.3-8.7; rat; PMID 18723354)
Approved drug: mefloquine (antagonist; pKi 7.0; human; PMID 14663021)
Approved drug: theophylline (antagonist; pKi 5.2-5.8; human; PMID 9459566, 16219300, 9179373)
Approved drug: theophylline (antagonist, non-selective; pKi 4.6-4.7; rat; PMID 8230124)
(R,S)-PHPNECA (agonist, full agonist; pKi 8.5; human; PMID 12109910)
(R)-PIA (agonist, selective; pKi 6.7; rat; PMID 8441759)
(R)-PIA (agonist, full agonist; pKi 6.0-6.2; human; PMID 15476669, 9459566, 7775460, 9920286, 9179373)
(S)-PIA (agonist, full agonist; pKi 5.0-5.1; human; PMID 9459566, 9179373)
2-chloroadenosine (agonist, non-selective; pKi 7.1; rat; PMID 8441759)
2-chloroadenosine (agonist, full agonist; pKi 6.7-6.8; human; PMID 7775460, 9920286)
2-hexynyl-NECA (agonist, full agonist; pKi 8.2-8.3; human; PMID 12109910, 9920286, 9179373)
AB-MECA (agonist, full agonist; pKi 5.4; human; PMID 9459566)
APNEA (agonist, full agonist; pKi 5.3; human; PMID 9920286)
BAY 60-6583 (agonist, selective; pKi 5.0; human; PMID 17632123)
CCPA (agonist, selective; pKi 6.0; rat)
CCPA (agonist, full agonist; pKi 5.6; human; PMID 9459566, 16518376)
CGS 21680 (agonist, selective; pKi 7.7; rat)
CGS 21680 (agonist, full agonist, selective; pKi 6.7-8.1; human; PMID 15476669, 16020631, 9459566, 15267242, 7775460, 9920286, 9179373, 16518376)
CGS 24012 (agonist, full agonist; pKi 6.4; human; PMID 7775460)
CV-1674 (agonist, full agonist; pKi 5.8; human; PMID 9920286)
CV-1808 (agonist, full agonist; pKi 7.1; human; PMID 9920286, 9179373)
Cl-IB-MECA (agonist, selective; pKi 5.0; mouse)
Cl-IB-MECA (agonist, selective; pKi 6.3; rat)
Cl-IB-MECA (agonist, selective; pKi 5.3; human; PMID 16518376)
GR79236 (agonist, selective; pKi 5.9; human; PMID 16518376)
GS9667 (agonist, selective; pKi 5.0; human; PMID 19012505)
HEMADO (agonist, selective; pKi 5.9; human; PMID 12109910, 17126322)
MRS3558 (agonist, selective; pKi 5.6; human; PMID 16518376)
MRS3558 (agonist, selective; pKi 5.0; mouse)
MRS3558 (agonist, selective; pKi 6.0; rat)
MRS5151 (agonist, selective; pKi 5.0; mouse; PMID 18424135)
MRS5151 (agonist, selective; pKi 5.0; human; PMID 18424135)
N(6)-cyclohexyladenosine (agonist, selective; pKi 6.3; rat; PMID 8441759)
N(6)-cyclohexyladenosine (agonist, full agonist; pKi 5.9; human; PMID 9920286, 9179373)
NECA (agonist, non-selective; pKi 8.0; rat)
NECA (agonist, full agonist; pKi 6.9-8.7; human; PMID 15476669, 15267242, 7775460, 9920286, 9179373, 14662005)
PENECA (agonist, full agonist; pKi 6.2; human; PMID 12109910)
TCPA (agonist, selective; pKi 6.7; human; PMID 12672250)
UK-432,097 (agonist, selective; pKi 7.7-8.3; human; PMID 21393508, 22324512)
[3H]CGS 21680 (agonist, full agonist; pKd 7.7-7.8; human; PMID 2213023, 2600819)
[3H]NECA (agonist, full agonist; pKd 7.7; human; PMID 9459566)
apadenoson (agonist, selective; pKi 9.3; human; PMID 11406470)
binodenoson (agonist, selective; pKi 6.6; human; PMID 16518376)
compound 4g [PMID: 22220592] (agonist, selective; pKi 8.1; human; PMID 22220592)
cyclopentyladenosine (agonist, selective; pKi 6.0; rat)
cyclopentyladenosine (agonist, full agonist; pKi 6.1; human; PMID 15476669, 9459566, 16518376)
metrifudil (agonist, full agonist; pKi 5.5; human; PMID 9920286)
piclidenoson (agonist, full agonist; pKi 5.6-6.3; human; PMID 9459566, 7775460, 16518376)
tecadenoson (agonist, selective; pKi 5.6; pig; PMID 16518376, 21185259)
AB928 (antagonist; pIC50 7.0; human)
ATL802 (antagonist, selective; pKi 5.1; mouse; PMID 10737749)
ATL802 (antagonist, selective; pKi 6.2; human; PMID 10737749)
CGS 15943 (antagonist; pKi 7.7-9.4; human; PMID 9459566, 9933143, 7775460, 9179373)
CPFPX (antagonist, selective; pKi 6.1; rat; PMID 12408725)
CPFPX (antagonist, selective; pKi 6.0; human; PMID 12408725)
CPX (antagonist; pKi 6.2; human; PMID 7775460)
CSC (antagonist, selective; pKi 7.3; rat; PMID 8496902)
CVT-6883 (antagonist, selective; pKi 5.5; human; PMID 18321039)
DPCPX (antagonist; pKi 6.6-7.2; human; PMID 9459566, 9933143, 9920286, 9179373, 16902942)
DPCPX (antagonist, selective; pKi 6.3-6.8; rat; PMID 12014951, 10838015)
FK-453 (antagonist, selective; pKi 5.9; human; PMID 16518376)
KF 17837S (antagonist; pKi 7.7; human; PMID 9179373)
KF26777 (antagonist, selective; pKi 6.3; human; PMID 12063073)
LAS38096 (antagonist, selective; pKi 6.0; human; PMID 17469811, 20137946)
LJ-4517 (antagonist; pKi 7.7; human; PMID 35977382)
LUF5981 (antagonist, selective; pKi 6.7; human; PMID 17300165)
LUF7602 (antagonist; pKi 5.9; human; PMID 30869893)
MRE 2029F20 (antagonist, selective; pKi 6.0; human; PMID 14998332)
MRE 3008F20 (antagonist; pKi 6.8; human; PMID 16219300, 10779381, 16518376)
MRS1041 (antagonist; pKi 5.5; human; PMID 8691424)
MRS1042 (antagonist; pKi 5.5; human; PMID 8691424)
MRS1065 (antagonist; pKi 4.9; human; PMID 8691424)
MRS1066 (antagonist; pKi 4.5; human; PMID 8691424)
MRS1084 (antagonist; pKi 4.3; human; PMID 8691424)
MRS1086 (antagonist; pKi 4.6; human; PMID 8691424)
MRS1088 (antagonist; pKi 4.3; human; PMID 8691424)
MRS1093 (antagonist; pKi 9.2; human; PMID 8691424)
MRS1132 (antagonist; pKi 4.6; human; PMID 8691424)
MRS1191 (antagonist, selective; pKi 5.0; human)
MRS1191 (antagonist, selective; pKi 5.0; rat)
MRS1523 (antagonist, selective; pKi 5.7; rat)
MRS1523 (antagonist, selective; pKi 5.4; human)
MRS1754 (antagonist, selective; pKi 6.2; rat; PMID 10737749)
MRS1754 (antagonist; pKi 6.3; human; PMID 10737749)
MRS923 (antagonist; pKi 4.3; human; PMID 8691424)
MRS928 (antagonist; pKi 5.2; human; PMID 8691424)
MSX-2 (antagonist, selective; pKi 8.1; rat; PMID 10669571, 10838015)
MSX-2 (antagonist, selective; pKi 7.8-8.3; human; PMID 10669571)
PBF-509 (antagonist; pKi 7.9; human; PMID 28582704)
PBF-509 (antagonist; pKi 7.6; human; PMID 28582704)
PSB-10 (antagonist, selective; pKi 5.2; rat; PMID 12139454)
PSB-10 (antagonist, selective; pKi 5.6; human; PMID 12517430)
PSB-11 (antagonist, selective; pKi 5.9; human; PMID 12517430)
PSB-11 (antagonist, selective; pKi 5.7; rat; PMID 12517430)
PSB1115 (antagonist, selective; pKi 4.6; rat; PMID 8230124)
PSB36 (antagonist, selective; pKi 6.3; rat; PMID 16902942)
PSB36 (antagonist, selective; pKi 6.0; human; PMID 16902942)
PSB603 (antagonist, selective; pKi 5.0; human; PMID 19569717)
PSB603 (antagonist, selective; pKi 5.0; rat; PMID 19569717)
SCH 58261 (antagonist; pKi 8.3-9.2; human; PMID 9933143, 9920286, 9179373)
SCH442416 (antagonist, selective; pKi 8.4-10.3; human; PMID 11087559, 20801028)
ST-1535 (antagonist, selective; pKi 8.2; human; PMID 16250647)
VUF5574 (antagonist, selective; pKi 5.0; rat; PMID 9767636)
ZM-241385 (antagonist, selective; pKi 8.8-9.1; human; PMID 9933143)
[125I]ZM-241385 (antagonist; pKd 9.2; rat; PMID 8848012)
[3H]SCH 58261 (antagonist; pKd 8.6-9.0; human; PMID 9933143, 9920286)
[3H]XAC (antagonist; pKd 8.0; human; PMID 7775460)
[3H]ZM 241385 (antagonist; pKd 8.7-9.1; human; PMID 11164377, 10927024)
ciforadenant (antagonist; human; PMID 30131376)
compound 10 [PMID: 31306001] (antagonist; pKi 7.2; human; PMID 31306001)
derenofylline (antagonist, selective; pKi 6.4; human; PMID 17558436)
flavone (antagonist; pKi 5.5; human; PMID 8691424)
galangin (antagonist; pKi 6.0; human; PMID 8691424)
imaradenant (antagonist; pKi 8.8; human; PMID 32727810)
morin (antagonist; pKi 4.8; human; PMID 8691424)
preladenant (antagonist, selective; pKi 9.1; human; PMID 18221214)
rolofylline (antagonist, selective; pKi 6.3-6.4; rat; PMID 9191953, 16458010)
rolofylline (antagonist, selective; pKi 6.2-7.0; human; PMID 14532289, 17125264)
sakuranetin (antagonist; pKi 4.4; human; PMID 8691424)
tonapofylline (antagonist, selective; pKi 5.2; human; PMID 17125264)
tonapofylline (antagonist, selective; pKi 5.6; rat; PMID 17125264)
tozadenant (antagonist, selective; pKi 8.3; human; PMID 24164628)
vipadenant (antagonist, selective; pKi 8.9; human; PMID 19072055)
visnagin (antagonist; pKi 4.4; human; PMID 8691424)
xanthine amine congener (antagonist; pKi 8.4-9.0; human; PMID 9459566, 9179373)